cAMP+CAP (cAMP-activated global transcriptional regulator CRP, crp, UniProt P0ACJ8)

Organism: Escherichia coli K-12
Cofactors: 2 cAMP
Copies in the complex: 2

Function
A global transcription regulator. Complexes with cyclic AMP (cAMP) which allosterically activates DNA binding (to consensus sequence 5'-AAATGTGATCTAGATCACATTT-3') to directly regulate the transcription of about 300 genes in about 200 operons and indirectly regulate the expression of about half the genome. There are 3 classes of CRP promoters; class I promoters have a single CRP-binding site upstream of the RNA polymerase (RNAP)-binding site, whereas in class II promoters the single CRP- and RNAP-binding site overlap, CRP making multiple contacts with RNAP. Class III promoters require multiple activator molecules, including at least one CRP dimer. It can act as an activator, repressor, coactivator or corepressor. Induces a severe bend in DNA (about 87 degrees), bringing upstream promoter elements into contact with RNAP. Acts as a negative regulator of its own synthesis as well as for adenylate cyclase (cyaA), which generates cAMP. High levels of active CRP are detrimental to growth (PubMed:16260780). Plays a major role in carbon catabolite repression (CCR). CCR involves cAMP, adenylate cyclase (cyaA), CRP and the EIIA-Glc component of the PTS (crr). In the presence of glucose EIIA-Glc is dephosphorylated, and does not activate adenylate cyclase, leading to reduced cAMP and thus decreased CRP activity. Also plays a role in many other processes (see PubMed:22573269).

Reactions it takes part in
cAMP-activated global transcriptional regulator CRP + 2 cAMP => cAMP+CAP
cAMP+CAP => cAMP+CAP + Activator-(CAP) binding site

Regulation
cAMP+CAP activates (+) Activator binding site
cAMP+CAP activates (+) CRP-binding site